Type: protein
Organism: Homo sapiens

Curated causal relations that act on it:
PRKACA (cAMP-dependent protein kinase catalytic subunit alpha) up-regulates [this protein] by phosphorylation at Thr32 (PILSRRNtVWLCYEV).
  Evidence (PMID 18836454; Homo sapiens): Here we show that pka binds and specifically phosphorylates a3g at thr32 in vitro and in vivo. This phosphorylation event reduces the binding of a3g to vif and its subsequent ubiquitination and degradation, and thus promotes a3g antiviral activity.

NEDD4 (E3 ubiquitin-protein ligase NEDD4) up-regulates the activity of [this protein] by ubiquitination.
  Evidence (PMID 15581898; Homo sapiens): [this protein] ubiquitination by Nedd4-1 favors its packaging into HIV-1 particles This could be explained in at least two ways : first, endogenous Nedd4 is naturally expressed at a level largely sufficient to target [this protein] into the VLP or virions.

Regulated entity: APOBEC3G
Identifier: Q9HC16
Protein name: DNA dC->dU-editing enzyme APOBEC-3G